Organism: Helicobacter pylori (strain DSM 105292 / G27)

Sub-pathway: spermidine from putrescine
Step 1 of 1: Polyamine aminopropyltransferase, gene speE (HPG27_791), UniProt B5Z7J7, EC 2.5.1.16
  S-adenosyl 3-(methylsulfanyl)propylamine + putrescine = S-methyl-5'-thioadenosine + spermidine + H(+) [RHEA:12721]
  Location: Cytoplasm
  Function: Catalyzes the irreversible transfer of a propylamine group from the amino donor S-adenosylmethioninamine (decarboxy-AdoMet) to putrescine (1,4-diaminobutane) to yield spermidine.
  Evidence for the pathway: by sequence model

Pathway: spermidine biosynthesis (amine and polyamine biosynthesis) in Helicobacter pylori (strain DSM 105292 / G27).
